Ligand: melatonin
Type: metabolite, approved drug

Targets:
5-HT2B receptor [HTR2B] (antagonist; pKi 5.2; human; PMID 12750432)
MT1 receptor [MTNR1A] (agonist, full agonist; pKi 9.1-9.7; human; PMID 12764576, 9089668, 2991499)
MT2 receptor [MTNR1B] (agonist, full agonist; pKi 9.4-9.8; human; PMID 12764576, 9089668, 2991499)